Utp20: innate immunity interactions
Curated in InnateDB. Organism: Mus musculus.

Eed interacts with Utp20 (physical association). coimmunoprecipitation, stem cell, embryo, PMID 24457600; affinity chromatography technology, PMID 24457600